4-methoxy-2,2,6,6-tetramethylpiperidinyl-1-oxy
Homo sapiens, Comparative Toxicogenomics Database, MeSH C062073

4-methoxy-2,2,6,6-tetramethylpiperidinyl-1-oxy results in increased phosphorylation of protein:
- CHEK1, CHEK2, H2AX, MAPK1, MAPK3 (PMID 28993908)

4-methoxy-2,2,6,6-tetramethylpiperidinyl-1-oxy results in increased metabolism of protein:
- MAP1LC3B (PMID 28993908)

4-methoxy-2,2,6,6-tetramethylpiperidinyl-1-oxy results in decreased expression of protein:
- SQSTM1 (PMID 28993908)

Interactions in context:
- Acetylcysteine inhibits the reaction [4-methoxy-2,2,6,6-tetramethylpiperidinyl-1-oxy results in increased phosphorylation of H2AX protein] (PMID 28993908)
- pyrazolanthrone inhibits the reaction [4-methoxy-2,2,6,6-tetramethylpiperidinyl-1-oxy results in increased phosphorylation of H2AX protein] (PMID 28993908)
- U 0126 inhibits the reaction [4-methoxy-2,2,6,6-tetramethylpiperidinyl-1-oxy results in increased phosphorylation of MAPK1 protein] (PMID 28993908)
- U 0126 inhibits the reaction [4-methoxy-2,2,6,6-tetramethylpiperidinyl-1-oxy results in increased phosphorylation of MAPK3 protein] (PMID 28993908)

Effects on cell and tissue processes:
- 4-methoxy-2,2,6,6-tetramethylpiperidinyl-1-oxy results in decreased ATP biosynthetic process, in Hep G2 Cells (PMID 28993908)
- Acetylcysteine inhibits the reaction [4-methoxy-2,2,6,6-tetramethylpiperidinyl-1-oxy results in decreased ATP biosynthetic process], in Hep G2 Cells (PMID 28993908)
- pyrazolanthrone inhibits the reaction [4-methoxy-2,2,6,6-tetramethylpiperidinyl-1-oxy results in decreased ATP biosynthetic process], in Hep G2 Cells (PMID 28993908)
- 4-methoxy-2,2,6,6-tetramethylpiperidinyl-1-oxy results in increased autophagosome assembly, in Hep G2 Cells (PMID 28993908)
- 4-methoxy-2,2,6,6-tetramethylpiperidinyl-1-oxy results in decreased cell growth, in Hep G2 Cells (PMID 28993908)
- Acetylcysteine inhibits the reaction [4-methoxy-2,2,6,6-tetramethylpiperidinyl-1-oxy results in decreased cell growth], in Hep G2 Cells (PMID 28993908)
- pyrazolanthrone inhibits the reaction [4-methoxy-2,2,6,6-tetramethylpiperidinyl-1-oxy results in decreased cell growth], in Hep G2 Cells (PMID 28993908)
- 4-methoxy-2,2,6,6-tetramethylpiperidinyl-1-oxy results in increased cellular response to DNA damage stimulus, in Hep G2 Cells (PMID 28993908)
- Acetylcysteine inhibits the reaction [4-methoxy-2,2,6,6-tetramethylpiperidinyl-1-oxy results in increased cellular response to DNA damage stimulus], in Hep G2 Cells (PMID 28993908)
- 4-methoxy-2,2,6,6-tetramethylpiperidinyl-1-oxy results in decreased glutathione biosynthetic process, in Hep G2 Cells (PMID 28993908)
- 4-methoxy-2,2,6,6-tetramethylpiperidinyl-1-oxy results in increased reactive oxygen species biosynthetic process, in Hep G2 Cells (PMID 28993908)
- Acetylcysteine inhibits the reaction [4-methoxy-2,2,6,6-tetramethylpiperidinyl-1-oxy results in increased reactive oxygen species biosynthetic process], in Hep G2 Cells (PMID 28993908)
